Text mining of the figure suggests these Homo sapiens genes: TNF, LTBR, CXCL12, CXCL2

Caption: Model of TNFR1 and LTβR ligation-induced signaling in vascular EC. This model depicts the relative strengths of activation of classical and noncanonical NF-κB signaling and the JNK pathway following TNF and LTβR ligation in vascular EC. Strong activation is indicated by the thick arrow, weaker induction by the thin arrow, and minor activation by the dotted arrow, respectively.
Paper: Lymphotoxin-α1β2 and LIGHT Induce Classical and Noncanonical NF-κB-Dependent Proinflammatory Gene Expression in Vascular Endothelial Cells. Lisa A. Madge, et al. J Immunol. ;180(5):3467-3477. PMC2596750, F8
Pathway figure: TNFR1 and LTBR ligation-induced signaling in vascular EC
